# Leukotriene E4 + L-Glutamate <=> Leukotriene F4 + H2O
KEGG reaction R05207

Equation
Leukotriene E4 + L-Glutamate <=> Leukotriene F4 + H2O

Compounds
  H2O (C00001, H2O)
  L-Glutamate (C00025, C5H9NO4)
  Leukotriene E4 (C05952, C23H37NO5S)
  Leukotriene F4 (C06462, C28H44N2O8S)

Substrate-product pairs
  Leukotriene E4 / Leukotriene F4 (RC00064)
  L-Glutamate / Leukotriene F4 (RC00090)

Pathways
  Arachidonic acid metabolism (map00590)
  Metabolic pathways (map01100)

Enzymes
  (EC 2.3.2.-)
